3',5'-cyclic GMP + NAD(+) = N(2)-(ADP-D-ribosyl)-3',5'-cyclic GMP + nicotinamide + H(+)
Rhea reaction RHEA:71899

Left side:
- 3',5'-cyclic GMP [3',5'-cyclic GMP(1−)]: CHEBI:57746; formula C10H11N5O7P, charge -1; SMILES Nc1nc2c(ncn2[C@@H]2O[C@@H]3COP(=O)([O-])O[C@H]3[C@H]2O)c(=O)[nH]1
- NAD(+) [NAD(1−)]: CHEBI:57540; formula C21H26N7O14P2, charge -1; SMILES NC(=O)c1ccc[n+]([C@@H]2O[C@H](COP(=O)([O-])OP(=O)([O-])OC[C@H]3O[C@@H](n4cnc5c(N)ncnc54)[C@H](O)[C@@H]3O)[C@@H](O)[C@H]2O)c1
Right side:
- N(2)-(ADP-D-ribosyl)-3',5'-cyclic GMP [N2-(ADP-D-ribosyl)-3',5'-cyclic GMP(3−)]: CHEBI:142721; formula C25H30N10O20P3, charge -3; SMILES Nc1ncnc2c1ncn2[C@@H]1O[C@H](COP(=O)([O-])OP(=O)([O-])OC[C@H]2OC(Nc3nc4c(ncn4[C@@H]4O[C@@H]5COP(=O)([O-])O[C@H]5[C@H]4O)c(=O)[nH]3)[C@H](O)[C@@H]2O)[C@@H](O)[C@H]1O
- nicotinamide: CHEBI:17154; formula C6H6N2O, charge 0; SMILES NC(=O)c1cccnc1
- H(+) [hydron]: CHEBI:15378; formula H, charge 1; SMILES [H+]
Reaction SMILES (left to right): NC1=NC2=C(N=CN2[C@@H]2O[C@@H]3COP(=O)([O-])O[C@H]3[C@H]2O)C(=O)N1.NC(=O)C1=CC=C[N+]([C@@H]2O[C@H](COP(=O)([O-])OP(=O)([O-])OC[C@H]3O[C@@H](N4C=NC5=C4N=CN=C5N)[C@H](O)[C@@H]3O)[C@@H](O)[C@H]2O)=C1>>NC1=NC=NC2=C1N=CN2[C@@H]1O[C@H](COP(=O)([O-])OP(=O)([O-])OC[C@H]2OC(NC3=NC4=C(N=CN4[C@@H]4O[C@@H]5COP(=O)([O-])O[C@H]5[C@H]4O)C(=O)N3)[C@H](O)[C@@H]2O)[C@@H](O)[C@H]1O.NC(=O)C1=CC=CN=C1.[H+]
Status: approved, chemically balanced.

Enzymes curated in Swiss-Prot (1 proteins, 1 organisms):
- Streptomyces coelicolor (strain ATCC BAA-471 / A3(2) / M145): SCO5461, Guanine-specific ADP-ribosyl transferase (Q9L1E4; experimental; PMID:23212047)

Literature: PMID:23212047
